Purinergic signaling in microglia in the pathogenesis of neuropathic pain
Purinergic signaling in microglia in the pathogenesis of neuropathic pain. Kazuhide INOUE. Proc Jpn Acad Ser B Phys Biol Sci. 2017 Apr 11;93(4):174-182. PMC5489427, F2

Increase of P2X4R expression through the actions of fibronectin in activated microglia after nerve injury. (A) Fibronectin increases after nerve injury and binds to α5β1 integrin on microglial cells, resulting in the activation of the phosphatidylinositol 3-kinase (PI3K)-Akt and mitogen-activated protein kinase (MAPK) kinase-extracellular signal-regulated kinase (MEK-ERK) signaling cascades through the action of the tyrosine kinase Lyn. Signaling through the PI3K-Akt pathway induces degradation of p53 via MDM2 and enhances P2X4R gene expression. Activated MEK-ERK signaling enhances eukaryotic translation initiation factor 4E (eIF4E) phosphorylation via activated MAPK-interacting protein kinase-1 (MNK1), which may lead to enhancement of P2X4R translation. Thus, fibronectin enhances the expression of functional P2X4Rs. (B) The subcellular localization of P2X4R is restricted to lysosomes and is translocated into the cell membrane by stimulation. Fibronectin increases the release of CCL2 from activated microglia and CCL2 stimulates the CC chemokine receptor CCR2, resulting in the stimulation of P2X4R trafficking to the cell surface from lysosomes of microglia. (C) Interferon 8 (IRF8) expression is markedly enhanced in microglia after PNI. IRF8 binds directly to the promoter loci of IRF5 and activates the transcription of IRF5, resulting in the increase of IRF5. Fibronectin activates IRF5 to translocate it from the cytosol to the nucleus. IRF5 induces de novo expression of P2X4R by binding directly to the promoter region of the P2rx4 gene. Altogether, fibronectin has a very important role for the expression of P2X4R after nerve injury.

Candidate Homo sapiens genes, from OCR of the figure and alias matching: CCL2, CCR2, LYN, IRF5, EIF4E, MDM2, IRF8
Candidate Mus musculus genes, from OCR of the figure and alias matching: Ccl2, Ccr2, Lyn, Irf5, Eif4e, Mdm2, Irf8
